A drug

Properties:
Formula: C18H24O4. H2O
Exact mass: 322.1780
Mol weight: 322.40

Efficacy:
Replenisher (estrogen), Estrogen receptor agonist

Targets:
NR3A (ESR)

Pathways of the targets:
Estrogen signaling pathway (hsa04915)

Name of this drug: Estetrol (JAN/USAN)
KEGG drug D11514
Also called: Estetrol hydrous

Classification:
Anatomical Therapeutic Chemical (ATC) classification > G GENITO URINARY SYSTEM AND SEX HORMONES > G03 SEX HORMONES AND MODULATORS OF THE GENITAL SYSTEM > G03C ESTROGENS > G03CA Natural and semisynthetic estrogens, plain > G03CA10 Estetrol
Target-based classification of drugs > Nuclear receptors > Estrogen like receptors > Estrogen receptor > NR3A (ESR)

Comment:
Prevention of pregnancy and treatment of menopause VMS (vasomotor symptoms) and VVA (vulvar-vaginal atrophy)
ATC code: G03CA10
Chemical structure group: DG03027
Product (mixture): D12047<JP/US>

Cross-references:
CAS: 2055649-81-3
PubChem: 384585490
